MNXR158433: Delta4-3-Oxosteroid 5Beta-Reductase

Reaction: 7Alpha,24-Dihydroxycholest-4-En-3-One + H(+) + NADPH = NADP(+) + 7Alpha,24Alpha-Dihydroxy-5Beta-Cholestan-3-One
Mass and charge balanced.
Compounds:
- 7Alpha,24-Dihydroxycholest-4-En-3-One (MNXM1363730; biggM:M00978), C27H44O3, charge 0, SMILES CC(C)C(O)CC[C@@H](C)C1CCC2C3C(CC[C@@]21C)[C@@]1(C)CCC(=O)C=C1C[C@H]3O
- H(+) (MNXM1; mnx:PROTON), H, charge 1, SMILES [H+]
- NADPH (MNXM738702; chebi:57783), C21H26N7O17P3, charge -4, SMILES NC(=O)C1=CN([C@@H]2O[C@H](COP(=O)([O-])OP(=O)([O-])OC[C@H]3O[C@@H](N4C=NC5=C4N=CN=C5N)[C@H](OP(=O)([O-])[O-])[C@@H]3O)[C@@H](O)[C@H]2O)C=CC1
- NADP(+) (MNXM5; chebi:58349), C21H25N7O17P3, charge -3, SMILES NC(=O)C1=CC=C[N+]([C@@H]2O[C@H](COP(=O)([O-])OP(=O)([O-])OC[C@H]3O[C@@H](N4C=NC5=C4N=CN=C5N)[C@H](OP(=O)([O-])[O-])[C@@H]3O)[C@@H](O)[C@H]2O)=C1
- 7Alpha,24Alpha-Dihydroxy-5Beta-Cholestan-3-One (MNXM744565; biggM:M01083), C27H46O3, charge 0, SMILES CC(C)C(O)CC[C@@H](C)C1CCC2C3C(CC[C@@]21C)[C@@]1(C)CCC(=O)CC1C[C@H]3O

The same reaction in each source database:
- BiGG HMR_1741 (Delta4-3-Oxosteroid 5Beta-Reductase): Nicotinamide adenine dinucleotide phosphate + 7Alpha,24Alpha-Dihydroxy-5Beta-Cholestan-3-One = H+ + Nicotinamide adenine dinucleotide phosphate - reduced + 7Alpha,24-Dihydroxycholest-4-En-3-One
